dihydrolipoate (Homo sapiens): relations recorded in Recon X
These relations were computed from reaction records, so a cited paper may support only one of the underlying steps.

dihydrolipoate is produced from L-ascorbate [PMID 11160563]; lipoate [PMID 11160563].
dihydrolipoate is used to produce L-ascorbate [PMID 11160563]; lipoate [PMID 11160563].
dihydrolipoate reacts with dehydroascorbide(1-) [PMID 11160563].